A drug group

Class
- Hormonal agent
- DG01961  Prostaglandin derivative
- DG01960  Prostaglandin F derivative
- Ophthalmic agent
- DG03201  Intraocular pressure lowering agent

This drug group is Bimatoprost.
KEGG drug group DG03267

Members
- D02724  Bimatoprost (JAN/USAN/INN)  <JP/US>
- D12599  Bimatoprost grenod (USAN)

Comment
- ATC code: S01EE03
